Isocaryophyllene
KEGG compound C09691

[Properties]
* Formula: C15H24
* Exact mass: 204.1878
* Mol weight: 204.35

[Classification]
* Lipids > PR  Prenol lipids > PR01 Isoprenoids > PR0103 C15 isoprenoids (sesquiterpenes) > PR010312 Caryophyllane sesquiterpenoids
* Phytochemical compounds > Terpenoids > Sesquiterpenoids (C15) > Humulenes

[Cross-references]
* CAS: 118-65-0
* PubChem: 11881
* ChEBI: 5993
* KNApSAcK: C00012474
* J-GLOBAL: J5.303A
